aluminum phosphide
Rattus norvegicus, Comparative Toxicogenomics Database, MeSH C001864

Aluminum phosphide results in decreased activity of protein:
- G6pd, Pfkl (PMID 20929055)
- Cat (PMID 23041170)

Aluminum phosphide results in increased activity of protein:
- G6pc1, Pygl (PMID 20929055)

Aluminum phosphide results in increased expression of protein:
- Tnni1 (PMID 34569344)
- Tnni3 (PMID 34139304)

Aluminum phosphide results in decreased expression of protein:
- Cat (PMID 11742581)

Aluminum phosphide results in increased expression of mRNA:
- Nppb (PMID 34569344)

Interactions in context:
- Exenatide inhibits the reaction [aluminum phosphide results in increased expression of NPPB mRNA] (PMID 34569344)
- Exenatide inhibits the reaction [aluminum phosphide results in increased expression of TNNI1 protein] (PMID 34569344)
- Taurine inhibits the reaction [aluminum phosphide results in increased expression of TNNI3 protein] (PMID 34139304)

Effects on cell and tissue processes:
- aluminum phosphide results in increased apoptotic process, in Heart (PMID 34139304, 34569344)
- Exenatide inhibits the reaction [aluminum phosphide results in increased apoptotic process], in Heart (PMID 34569344)
- Taurine inhibits the reaction [aluminum phosphide results in increased apoptotic process], in Heart (PMID 34139304)
- aluminum phosphide results in increased creatine kinase complex, in Heart (PMID 34139304)
- Taurine inhibits the reaction [aluminum phosphide results in increased creatine kinase complex], in Heart (PMID 34139304)
- aluminum phosphide results in decreased cytochrome-c oxidase activity, in Heart, Mitochondria (PMID 34139304)
- aluminum phosphide results in decreased cytochrome-c oxidase activity, in Heart (PMID 34569344)
- Exenatide inhibits the reaction [aluminum phosphide results in decreased cytochrome-c oxidase activity], in Heart (PMID 34569344)
- Taurine inhibits the reaction [aluminum phosphide results in decreased cytochrome-c oxidase activity], in Heart, Mitochondria (PMID 34139304)
- aluminum phosphide results in increased detection of oxidative stress, in Heart (PMID 34139304)
- [aluminum phosphide results in increased detection of oxidative stress] which results in increased abundance of Malondialdehyde, in Heart (PMID 34139304)
- [aluminum phosphide results in increased detection of oxidative stress] which results in increased abundance of Reactive Oxygen Species, in Heart (PMID 34139304)
- Taurine inhibits the reaction [[aluminum phosphide results in increased detection of oxidative stress] which results in increased abundance of Malondialdehyde], in Heart (PMID 34139304)
- Taurine inhibits the reaction [[aluminum phosphide results in increased detection of oxidative stress] which results in increased abundance of Reactive Oxygen Species], in Heart (PMID 34139304)
- aluminum phosphide affects glucose metabolic process, in Blood (PMID 34569344)
- [aluminum phosphide affects glucose metabolic process] which results in increased abundance of Blood Glucose, in Blood (PMID 34569344)
- Exenatide inhibits the reaction [[aluminum phosphide affects glucose metabolic process] which results in increased abundance of Blood Glucose], in Blood (PMID 34569344)
- aluminum phosphide affects lactate metabolic process, in Heart (PMID 34569344)
- [aluminum phosphide affects lactate metabolic process] which results in increased abundance of Lactic Acid, in Heart (PMID 34569344)
- Exenatide inhibits the reaction [[aluminum phosphide affects lactate metabolic process] which results in increased abundance of Lactic Acid], in Heart (PMID 34569344)
- aluminum phosphide affects lipid catabolic process, in Heart (PMID 34139304)
- [aluminum phosphide affects lipid catabolic process] which results in increased abundance of Malondialdehyde, in Heart (PMID 34139304)
- Taurine inhibits the reaction [[aluminum phosphide affects lipid catabolic process] which results in increased abundance of Malondialdehyde], in Heart (PMID 34139304)
- aluminum phosphide results in increased lipid oxidation, in Heart (PMID 34569344)
- [aluminum phosphide results in increased lipid oxidation] which results in increased abundance of Malondialdehyde, in Heart (PMID 34569344)
- Exenatide inhibits the reaction [[aluminum phosphide results in increased lipid oxidation] which results in increased abundance of Malondialdehyde], in Heart (PMID 34569344)
- aluminum phosphide results in decreased NADH dehydrogenase (ubiquinone) activity, in Heart, Mitochondria (PMID 34139304)
- aluminum phosphide results in decreased NADH dehydrogenase (ubiquinone) activity, in Heart (PMID 34569344)
- Exenatide inhibits the reaction [aluminum phosphide results in decreased NADH dehydrogenase (ubiquinone) activity], in Heart (PMID 34569344)
- Taurine inhibits the reaction [aluminum phosphide results in decreased NADH dehydrogenase (ubiquinone) activity], in Heart, Mitochondria (PMID 34139304)
- aluminum phosphide results in increased necrotic cell death, in Heart (PMID 34139304)
- aluminum phosphide results in increased necrotic cell death, in Myocytes, Cardiac (PMID 34569344)
- Exenatide inhibits the reaction [aluminum phosphide results in increased necrotic cell death], in Myocytes, Cardiac (PMID 34569344)
- Taurine inhibits the reaction [aluminum phosphide results in increased necrotic cell death], in Heart (PMID 34139304)
- aluminum phosphide affects reactive oxygen species metabolic process, in Heart (PMID 34139304)
- [aluminum phosphide affects reactive oxygen species metabolic process] which results in increased abundance of Reactive Oxygen Species, in Heart (PMID 34139304)
- Taurine inhibits the reaction [[aluminum phosphide affects reactive oxygen species metabolic process] which results in increased abundance of Reactive Oxygen Species], in Heart (PMID 34139304)
- aluminum phosphide affects regulation of blood pressure, in Cardiovascular System (PMID 34139304)
- Taurine inhibits the reaction [aluminum phosphide affects regulation of blood pressure], in Cardiovascular System (PMID 34139304)
- aluminum phosphide affects regulation of heart rate, in Heart (PMID 34139304, 34569344)
- Exenatide inhibits the reaction [aluminum phosphide affects regulation of heart rate], in Heart (PMID 34569344)
- Taurine inhibits the reaction [aluminum phosphide affects regulation of heart rate], in Heart (PMID 34139304)
- aluminum phosphide affects regulation of mitochondrial membrane potential, in Heart, Mitochondria (PMID 34139304)
- Taurine inhibits the reaction [aluminum phosphide affects regulation of mitochondrial membrane potential], in Heart, Mitochondria (PMID 34139304)
- aluminum phosphide results in increased release of cytochrome c from mitochondria, in Heart (PMID 34139304)
- Taurine inhibits the reaction [aluminum phosphide results in increased release of cytochrome c from mitochondria], in Heart (PMID 34139304)
- aluminum phosphide results in decreased succinate dehydrogenase (ubiquinone) activity, in Heart, Mitochondria (PMID 34139304)
